Riboflavin biosynthesis in Syntrophotalea carbinolica (strain DSM 2380 / NBRC 103641 / GraBd1) (Pelobacter carbinolicus)

Class: Cofactor biosynthesis

Sub-pathway: 2-hydroxy-3-oxobutyl phosphate from D-ribulose 5-phosphate
Step 1 of 1: 3,4-dihydroxy-2-butanone 4-phosphate synthase, gene ribB (Pcar_0884), UniProt Q3A668, EC 4.1.99.12
  D-ribulose 5-phosphate = (2S)-2-hydroxy-3-oxobutyl phosphate + formate + H(+) [RHEA:18457]
  Cofactors: Mg(2+), Mn(2+)
  Function: Catalyzes the conversion of D-ribulose 5-phosphate to formate and 3,4-dihydroxy-2-butanone 4-phosphate.
  Evidence for the pathway: by sequence model

Sub-pathway: riboflavin from 2-hydroxy-3-oxobutyl phosphate and 5-amino-6-(D-ribitylamino)uracil
Step 1 of 2: 6,7-dimethyl-8-ribityllumazine synthase, gene ribH (Pcar_1448), UniProt Q3A4L3, EC 2.5.1.78
  (2S)-2-hydroxy-3-oxobutyl phosphate + 5-amino-6-(D-ribitylamino)uracil = 6,7-dimethyl-8-(1-D-ribityl)lumazine + phosphate + 2 H2O + H(+) [RHEA:26152]
  Evidence for the pathway: by sequence model
